EC 1.13.11.87: endo-cleaving rubber dioxygenase

Reaction catalysed:
- Cleavage of cis-1,4-polyisoprene polymers into a mixture of compounds, including a C20 compound ((4Z,8Z,12Z,16Z,20Z,24Z)-4,8,12,16,20,24-hexamethyl-28-oxononacosa-4,8,12,16,20,24-hexaenal), a C25 compound ((4Z,8Z,12Z,16Z,20Z)-4,8,12,16,20-pentamethyl-24-oxopentacosa-4,8,12,16,20-pentaenal), a C30 compound ((4Z,8Z,12Z,16Z)-4,8,12,16-tetramethyl-20-oxohenicosa-4,8,12,16-tetraenal), and higher molecular weight compounds
Other names: latex clearing protein
Comments:
- The enzyme catalyzes the cleavage of the double bonds in natural and synthetic rubber, producing a mixture of C20, C25, C30, and higher oligo-isoprenoids with ketone and aldehyde groups at their ends.
- Two unrelated bacterial enzymes are known to possess this activity -the enzyme from Streptomyces sp. K30 (Lcp) contains a b-type cytochrome, while the enzyme from Xanthomonas sp. 35Y, (RoxB) contains two c-type cytochromes.
- Both enzymes attack the substrate at random locations, and are not able to cleave the C35 or smaller products into shorter fragments.
Class: Oxidoreductases (EC 1.-.-.-) > Acting on single donors with incorporation of molecular oxygen (oxygenases). The oxygen incorporated need not be derived from O2 (EC 1.13.-.-) > With incorporation of two atoms of oxygen (EC 1.13.11.-)
